# Sulfamonomethoxine
KEGG compound C12540

Properties:
- Formula: C11H12N4O3S
- Exact mass: 280.0630
- Mol weight: 280.31

Classification:
- Animal drugs in Japan > 97  Agents against pathogenic micro-organisms and parasites (except biological products and disinfectants) > 971  Sulfonamide preparations > 9712  Sulfonamide preparations for peroral and feed additive use

Comment:
- Same as: D01141

Cross-references:
- CAS: 1220-83-3
- PubChem: 582930
- ChEBI: 32164
- PDB-CCD: K4Y[PDBj]
- NIKKAJI: J4.537C
